Biosynthesis of Fungisporin in  Penicillium italicum

Organism:  Penicillium italicum (NCBI taxon 40296)
Biosynthetic class: NRPS, Type I
Locus: JQGA01000031.1, positions 19771-98322. Evidence linking the locus to the compound: Gene expression correlated with compound production [doi:10.1016/j.postharvbio.2025.114069]; Correlation of genomic and metabolomic data [doi:10.1016/j.postharvbio.2025.114069]
Annotation: completeness unknown, quality questionable.

Compounds
- Fungisporin: C28H36N4O4, 492.2737 Da; SMILES CC(C1C(NC(C(C)C)C(NC(CC2=CC=CC=C2)C(NC(CC3=CC=CC=C3)C(N1)=O)=O)=O)=O)C; structure evidence: MS/MS [doi:10.1016/j.postharvbio.2025.114069]; Other (Gene deletion strategy) [doi:10.1016/j.postharvbio.2025.114069]; Other (Computational prediction) [doi:10.1016/j.postharvbio.2025.114069]; database ids pubchem:424453

References: doi:10.1016/j.postharvbio.2025.114069